TAO kinase 1 (TAO kinase 1, isoform CRA_a) (gene TAOK1, UniProt Q7L7X3, HMDBP09487, locus 17q11.2)

Organism: Homo sapiens
Type: enzyme
EC: 2.7.11.1
Domains: Pkinase (PF00069)

Associated metabolites:
Adenosine triphosphate; ADP

Gene Ontology:
Function: atp binding; protein serine/threonine kinase activity; protein kinase activity; purine nucleotide binding; adenyl nucleotide binding; kinase activity; transferase activity; binding; nucleotide binding; catalytic activity; transferase activity, transferring phosphorus-containing groups
Process: biopolymer metabolism; biopolymer modification; protein modification; physiological process; metabolism; macromolecule metabolism; protein amino acid phosphorylation

References:
PMID 12477932